ADP-L-glycero-beta-D-manno-heptose biosynthesis in Burkholderia pseudomallei (strain 1710b)

Class: Nucleotide-sugar biosynthesis

Sub-pathway: ADP-L-glycero-beta-D-manno-heptose from D-glycero-beta-D-manno-heptose 7-phosphate
Step 4 of 4: ADP-L-glycero-D-manno-heptose-6-epimerase, gene hldD (BURPS1710b_2986), UniProt Q3JPY8, EC 5.1.3.20
  ADP-D-glycero-beta-D-manno-heptose = ADP-L-glycero-beta-D-manno-heptose [RHEA:17577]
  Cofactors: NADP(+)
  Function: Catalyzes the interconversion between ADP-D-glycero-beta-D-manno-heptose and ADP-L-glycero-beta-D-manno-heptose via an epimerization at carbon 6 of the heptose.
  Evidence for the pathway: by sequence model
